Organism: Nitrobacter winogradskyi (strain ATCC 25391 / DSM 10237 / CIP 104748 / NCIMB 11846 / Nb-255)

Sub-pathway: biotin from 7,8-diaminononanoate
Step 1 of 2: ATP-dependent dethiobiotin synthetase BioD, gene bioD (Nwi_2420), UniProt Q3SPW7, EC 6.3.3.3
  (7R,8S)-7,8-diammoniononanoate + CO2 + ATP = (4R,5S)-dethiobiotin + ADP + phosphate + 3 H(+) [RHEA:15805]
  Cofactors: Mg(2+)
  Location: Cytoplasm
  Function: Catalyzes a mechanistically unusual reaction, the ATP-dependent insertion of CO2 between the N7 and N8 nitrogen atoms of 7,8-diaminopelargonic acid (DAPA, also called 7,8-diammoniononanoate) to form a ureido ring.
  Evidence for the pathway: by sequence model
Step 2 of 2: Biotin synthase, gene bioB (Nwi_0243), UniProt Q3SW30, EC 2.8.1.6
  (4R,5S)-dethiobiotin + (sulfur carrier)-SH + 2 reduced [2Fe-2S]-[ferredoxin] + 2 S-adenosyl-L-methionine = (sulfur carrier)-H + biotin + 2 5'-deoxyadenosine + 2 L-methionine + 2 oxidized [2Fe-2S]-[ferredoxin] [RHEA:22060]
  Cofactors: [4Fe-4S] cluster, [2Fe-2S] cluster
  Function: Catalyzes the conversion of dethiobiotin (DTB) to biotin by the insertion of a sulfur atom into dethiobiotin via a radical-based mechanism.
  Evidence for the pathway: by sequence model

Pathway: biotin biosynthesis (cofactor biosynthesis) in Nitrobacter winogradskyi (strain ATCC 25391 / DSM 10237 / CIP 104748 / NCIMB 11846 / Nb-255).
